Acid phosphatase

Organism: not recorded

Subunits
Tartrate-resistant acid phosphatase type 5 (acp5a, UniProt Q7SXT1), EC 3.1.3.2
Tartrate-resistant acid phosphatase type 5 (acp5b, UniProt Q6DHF5), EC 3.1.3.2
Zgc:113200 protein (acp2, UniProt Q5CZP5)
Acid phosphatase 1 (acp1, UniProt F1QH99)

Reactions catalysed
Flavin Mononucleotide + Water => Riboflavin + Phosphate
Thiamine monophosphate + Water => Thiamine + Phosphate